Organism: Nostoc commune

Sub-pathway: D-glyceraldehyde 3-phosphate and glycerone phosphate from D-glucose
Step 4 of 4: Fructose-bisphosphate aldolase, gene fba, UniProt Q9XDP3, EC 4.1.2.13
  beta-D-fructose 1,6-bisphosphate = D-glyceraldehyde 3-phosphate + dihydroxyacetone phosphate [RHEA:14729]
  Cofactors: Zn(2+)

Pathway: glycolysis (carbohydrate degradation) in Nostoc commune.
